Pathway figure: The NLRP3 inflammasome pathway
Paper: Role of the Innate Immunity Signaling Pathway in the Pathogenesis of Sjögren’s Syndrome. Toshimasa Shimizu, et al. Int J Mol Sci. 2021 Mar;22(6):3090. PMC8002742, F3
Text mining of the figure suggests these Homo sapiens genes: NLRP3, IL1B, IL18
Text mining of the figure suggests these Mus musculus genes: Nlrp3, Il1b, Il18

Caption: Mechanism of the NLRP3 inflammasome pathway. NLRP3 inflammasomes are formed by priming and activation signaling. In the priming signaling, several pathogen-associated molecular patterns (PAMPs) or danger-associated molecular patterns (DAMPs) bind to the pattern-recognition receptors (PRRs) such as Toll-like receptors and activate the NF-κB signaling pathway, which leads to the upregulation of NLRP3, pro-interleukin (IL)-1β, and pro-IL-18. In the activation signaling, various PAMPs, DAMPs, or intracellular changes induce the formation of the NLRP3 inflammasome composed of NLRP3 as a PRR, pro-caspase-1, and adapter proteins such as the apoptosis-associated speck-like protein containing a caspase recruitment domain that connects NLRP3 and pro-caspase-1. Then, the inflammasome complex activates pro-caspase-1. The activated caspase-1 cleaves the pro-IL-1β and pro-IL-18 into IL-1β and IL-18, which are biologically active forms. Abbreviations: ASC: apoptosis-associated speck-like protein containing a caspase recruitment domain; DAMP: danger-associated molecular pattern; IL: interleukin; NF-κB: nuclear factor kappa B; NLRP3: NOD-like receptor family pyrin domain containing 3; TLR: Toll-like receptor.
